# AP3D1-AP3S2 complex

Organism: Homo sapiens

## Subunits
AP-3 complex subunit delta-1 (AP3D1, UniProt O14617). Part of the AP-3 complex, an adaptor-related complex which is not clathrin-associated. The complex is associated with the Golgi region as well as more peripheral structures. It facilitates the budding of vesicles from the Golgi membrane and may be directly involved in trafficking to lysosomes. In concert with the BLOC-1 complex, AP-3 is required to target cargos into vesicles assembled at cell bodies for delivery into neurites and nerve terminals.
AP-3 complex subunit sigma-2 (AP3S2, UniProt P59780). Part of the AP-3 complex, an adaptor-related complex which is not clathrin-associated. The complex is associated with the Golgi region as well as more peripheral structures. It facilitates the budding of vesicles from the Golgi membrane and may be directly involved in trafficking to lysosomes. In concert with the BLOC-1 complex, AP-3 is required to target cargos into vesicles assembled at cell bodies for delivery into neurites and nerve terminals.